octadecan-1-ol + (9Z)-octadecenoyl-CoA = octadecyl (9Z)-octadecenoate + CoA
Rhea reaction RHEA:38235

Left side:
- octadecan-1-ol: CHEBI:32154; formula C18H38O, charge 0; SMILES CCCCCCCCCCCCCCCCCCO
- (9Z)-octadecenoyl-CoA [oleoyl-CoA(4−)]: CHEBI:57387; formula C39H64N7O17P3S, charge -4; SMILES CCCCCCCC/C=C\CCCCCCCC(=O)SCCNC(=O)CCNC(=O)[C@H](O)C(C)(C)COP(=O)([O-])OP(=O)([O-])OC[C@H]1O[C@@H](n2cnc3c(N)ncnc32)[C@H](O)[C@@H]1OP(=O)([O-])[O-]
Right side:
- octadecyl (9Z)-octadecenoate [stearyl oleate]: CHEBI:75625; formula C36H70O2, charge 0; SMILES CCCCCCCC/C=C\CCCCCCCC(=O)OCCCCCCCCCCCCCCCCCC
- CoA [coenzyme A(4−)]: CHEBI:57287; formula C21H32N7O16P3S, charge -4; SMILES CC(C)(COP(=O)([O-])OP(=O)([O-])OC[C@H]1O[C@@H](n2cnc3c(N)ncnc32)[C@H](O)[C@@H]1OP(=O)([O-])[O-])[C@@H](O)C(=O)NCCC(=O)NCCS
Reaction SMILES (left to right): CCCCCCCCCCCCCCCCCCO.CCCCCCCC/C=C\CCCCCCCC(=O)SCCNC(=O)CCNC(=O)[C@H](O)C(C)(C)COP(=O)([O-])OP(=O)([O-])OC[C@H]1O[C@@H](N2C=NC3=C2N=CN=C3N)[C@H](O)[C@@H]1OP(=O)([O-])[O-]>>CCCCCCCC/C=C\CCCCCCCC(=O)OCCCCCCCCCCCCCCCCCC.CC(C)(COP(=O)([O-])OP(=O)([O-])OC[C@H]1O[C@@H](N2C=NC3=C2N=CN=C3N)[C@H](O)[C@@H]1OP(=O)([O-])[O-])[C@@H](O)C(=O)NCCC(=O)NCCS
Status: approved, chemically balanced.
Gene Ontology function: GO:0047196 long-chain-alcohol O-fatty-acyltransferase activity
Specific form of: a long chain fatty alcohol + a fatty acyl-CoA = a long-chain alcohol wax ester + CoA (RHEA:38443)

Enzymes curated in Swiss-Prot (4 proteins, 2 organisms):
- Homo sapiens (Human): AWAT1, Acyl-CoA wax alcohol acyltransferase 1 (Q58HT5; physiological direction left-to-right; experimental; PMID:15671038); AWAT2, Acyl-CoA wax alcohol acyltransferase 2 (Q6E213; physiological direction left-to-right; experimental; PMID:15671038)
- Mus musculus (Mouse): Awat1, Acyl-CoA wax alcohol acyltransferase 1 (A2ADU9; physiological direction left-to-right; by similarity); Awat2, Acyl-CoA wax alcohol acyltransferase 2 (Q6E1M8; physiological direction left-to-right; by similarity)

Literature: PMID:35238077, PMID:15671038
